Organism: Homo sapiens
Source: DisGeNet, disease

Members (4):
AKT1, EGFR, FGFR2, PIK3R2

Category: Endometrial adenocarcinoma